Pathway: Chlorocyclohexane and chlorobenzene degradation
KEGG reference pathway map00361
Class: Metabolism > Xenobiotics biodegradation and metabolism

Benzene degradation, benzene => catechol (module M00548):
1. Benzene => Phenol. Reaction R10042: Benzene + Oxygen + NADH + H+ <=> Phenol + NAD+ + H2O [EC 1.14.13.244]. Catalysed by phenol/toluene 2-monooxygenase (NADH) P3/A3 (dmpN, poxD, K16242); phenol/toluene 2-monooxygenase (NADH) P1/A1 (dmpL, poxB, K16243); phenol/toluene 2-monooxygenase (NADH) P2/A2 (dmpM, poxC, K16244); phenol/toluene 2-monooxygenase (NADH) P4/A4 (dmpO, poxE, K16245); phenol/toluene 2-monooxygenase (NADH) P5/A5 (dmpP, poxF, K16246); phenol/toluene 2-monooxygenase (NADH) P0/A0 (dmpK, poxA, K16249).
2. Phenol => Catechol. Reaction R10043: Phenol + Oxygen + NADH + H+ <=> Catechol + NAD+ + H2O [EC 1.14.13.244]. Catalysed by phenol/toluene 2-monooxygenase (NADH) P3/A3 (dmpN, poxD, K16242); phenol/toluene 2-monooxygenase (NADH) P1/A1 (dmpL, poxB, K16243); phenol/toluene 2-monooxygenase (NADH) P2/A2 (dmpM, poxC, K16244); phenol/toluene 2-monooxygenase (NADH) P4/A4 (dmpO, poxE, K16245); phenol/toluene 2-monooxygenase (NADH) P5/A5 (dmpP, poxF, K16246); phenol/toluene 2-monooxygenase (NADH) P0/A0 (dmpK, poxA, K16249).

Further reactions:
* Benzene => cis-1,2-Dihydrobenzene-1,2-diol. Reaction R03543: Benzene + Oxygen + NADH + H+ <=> cis-1,2-Dihydrobenzene-1,2-diol + NAD+ [EC 1.14.12.3]. Catalysed by benzene/toluene/chlorobenzene dioxygenase subunit alpha (todC1, bedC1, K03268); benzene/toluene/chlorobenzene dioxygenase subunit beta (todC2, bedC2, K16268); benzene/toluene/chlorobenzene dioxygenase ferredoxin component (todB, tcbAc, K18089); benzene/toluene/chlorobenzene dioxygenase ferredoxin reductase component (todA, tcbAd, K18090).
* cis-1,2-Dihydrobenzene-1,2-diol => Catechol. Reaction R00812: cis-1,2-Dihydrobenzene-1,2-diol + NAD+ <=> Catechol + NADH + H+ [EC 1.3.1.19]. Catalysed by cis-1,2-dihydrobenzene-1,2-diol/chlorobenzene dihydrodiol dehydrogenase (todD, tcbB, K16269).
* Pentachlorophenol <=> Chloranil. Reaction R03982: Pentachlorophenol + Oxygen + NADPH + H+ <=> Chloranil + Cl- + NADP+ + H2O [EC 1.14.13.50]. Catalysed by pentachlorophenol monooxygenase (pcpB, K03391).
* Chloranil => Tetrachlorohydroquinone. Reaction R11585: Tetrachlorohydroquinone + NAD+ <=> Chloranil + NADH + H+ [EC 1.1.1.404]. Catalysed by tetrachlorobenzoquinone reductase (pcpD, K21607).
* Tetrachlorohydroquinone => 2,3,6-Trichlorohydroquinone. Reaction R05402: Tetrachlorohydroquinone + 2 Glutathione <=> 2,3,6-Trichlorohydroquinone + Glutathione disulfide + Hydrochloric acid [EC 1.21.4.5]. Catalysed by tetrachlorohydroquinone reductive dehalogenase (pcpC, K15241).
* 2,3,6-Trichlorohydroquinone => 2,6-Dichlorohydroquinone. Reaction R05403: 2,3,6-Trichlorohydroquinone + 2 Glutathione <=> 2,6-Dichlorohydroquinone + Glutathione disulfide + Hydrochloric acid [EC 1.21.4.5]. Catalysed by tetrachlorohydroquinone reductive dehalogenase (pcpC, K15241).
* 2,6-Dichlorohydroquinone => 2-Chloromaleylacetate. Reaction R05408: 2,6-Dichlorohydroquinone + Oxygen + H2O <=> 2-Chloromaleylacetate + Hydrochloric acid [EC 1.13.11.-]. Catalysed by 2,6-dichloro-p-hydroquinone 1,2-dioxygenase (pcpA, K15242).
* 2-Chloromaleylacetate => 2-Maleylacetate. Reaction R05355: 2-Chloromaleylacetate + NADH <=> 2-Maleylacetate + NAD+ + Cl- [EC 1.3.1.32]. Catalysed by maleylacetate reductase (K00217).
* 2,6-Dichlorohydroquinone => 6-Chlorobenzene-1,2,4-triol. Reaction R05445: 2,6-Dichlorohydroquinone + H2O <=> 6-Chlorobenzene-1,2,4-triol + Hydrochloric acid.
* Lindane => gamma-Pentachlorocyclohexene. Reaction R05386: Lindane <=> gamma-Pentachlorocyclohexene + Hydrochloric acid [EC 4.5.1.-]. Catalysed by gamma-hexachlorocyclohexane dehydrochlorinase (linA, K15236).
* gamma-Pentachlorocyclohexene => 1,3,4,6-Tetrachloro-1,4-cyclohexadiene. Reaction R05387: gamma-Pentachlorocyclohexene <=> 1,3,4,6-Tetrachloro-1,4-cyclohexadiene + Hydrochloric acid [EC 4.5.1.-]. Catalysed by gamma-hexachlorocyclohexane dehydrochlorinase (linA, K15236).
* 1,3,4,6-Tetrachloro-1,4-cyclohexadiene => 2,4,5-Trichloro-2,5-cyclohexadiene-1-ol. Reaction R05369: 1,3,4,6-Tetrachloro-1,4-cyclohexadiene + H2O <=> 2,4,5-Trichloro-2,5-cyclohexadiene-1-ol + Hydrochloric acid [EC 3.8.1.5]. Catalysed by haloalkane dehalogenase (dhaA, K01563).
* 2,4,5-Trichloro-2,5-cyclohexadiene-1-ol => 2,5-Dichloro-2,5-cyclohexadiene-1,4-diol. Reaction R05370: 2,4,5-Trichloro-2,5-cyclohexadiene-1-ol + H2O <=> 2,5-Dichloro-2,5-cyclohexadiene-1,4-diol + Hydrochloric acid [EC 3.8.1.5]. Catalysed by haloalkane dehalogenase (dhaA, K01563).
* 2,5-Dichloro-2,5-cyclohexadiene-1,4-diol => 2,5-Dichlorohydroquinone. Reaction R05243: 2,5-Dichloro-2,5-cyclohexadiene-1,4-diol + NAD+ <=> 2,5-Dichlorohydroquinone + NADH + H+ [EC 1.3.1.-]. Catalysed by 2,5-dichloro-2,5-cyclohexadiene-1,4-diol dehydrogenase 1 (linC, K15237); 2,5-dichloro-2,5-cyclohexadiene-1,4-diol dehydrogenase 2 (linX, K15238).
* 2,5-Dichlorohydroquinone => Chlorohydroquinone. Reaction R05269: 2,5-Dichlorohydroquinone + 2 Glutathione <=> Chlorohydroquinone + Glutathione disulfide + Hydrochloric acid [EC 2.5.1.-]. Catalysed by 2,5-dichlorohydroquinone reductive dechlorinase (linD, K15239).
* Chlorohydroquinone => Hydroquinone. Reaction R05267: Hydrochloric acid + Hydroquinone + Glutathione disulfide <=> Chlorohydroquinone + 2 Glutathione [EC 2.5.1.-]. Catalysed by 2,5-dichlorohydroquinone reductive dechlorinase (linD, K15239).
* Hydroquinone => cis,cis-4-Hydroxymuconic semialdehyde. Reaction R05246: Hydroquinone + Oxygen <=> cis,cis-4-Hydroxymuconic semialdehyde [EC 1.13.11.66]. Catalysed by hydroquinone 1,2-dioxygenase (linE, K15240).
* cis,cis-4-Hydroxymuconic semialdehyde => 2-Maleylacetate. Reaction R05236: cis,cis-4-Hydroxymuconic semialdehyde + NAD+ + H2O <=> 2-Maleylacetate + NADH + H+ [EC 1.2.1.61]. Enzyme: 4-hydroxymuconic-semialdehyde dehydrogenase.
* Hydroquinone => Benzene-1,2,4-triol. Reaction R06851: Hydroquinone + NADPH + H+ + Oxygen <=> Benzene-1,2,4-triol + NADP+ + H2O [EC 1.14.13.-].
* Benzene-1,2,4-triol => 2-Maleylacetate. Reaction R03891: Benzene-1,2,4-triol + Oxygen <=> 2-Maleylacetate [EC 1.13.11.37]. Catalysed by hydroxyquinol 1,2-dioxygenase (chqB, K04098).
* 2,5-Dichlorohydroquinone => 5-Chloro-2-hydroxy-p-benzoquinone. Reaction R05446: 2,5-Dichlorohydroquinone + FADH2 + Oxygen <=> 5-Chloro-2-hydroxy-p-benzoquinone + FAD + H2O + Cl- [EC 1.14.14.-]. Catalysed by flavin reductase (tftC, tcpX, K15245); chlorophenol-4-monooxygenase (tftD, K15246).
* 5-Chloro-2-hydroxy-p-benzoquinone => 5-Chloro-1,2,4-trihydroxybenzene. Reaction R11093: 5-Chloro-2-hydroxy-p-benzoquinone + NADH + H+ <=> 5-Chloro-1,2,4-trihydroxybenzene + NAD+.
* 5-Chloro-1,2,4-trihydroxybenzene => 2-Hydroxy-1,4-benzoquinone. Reaction R05388: 5-Chloro-1,2,4-trihydroxybenzene <=> 2-Hydroxy-1,4-benzoquinone + Hydrochloric acid [EC 4.5.1.-].
* 2-Hydroxy-1,4-benzoquinone => Benzene-1,2,4-triol. Reaction R05399: 2-Hydroxy-1,4-benzoquinone + NADH + H+ <=> Benzene-1,2,4-triol + NAD+ [EC 1.6.5.7]. Catalysed by 2-hydroxy-1,4-benzoquinone reductase (K23529).
* 2,4,5-Trichloro-2,5-cyclohexadiene-1-ol => 2,5-Dichlorophenol. Reaction R05484: 2,4,5-Trichloro-2,5-cyclohexadiene-1-ol <=> 2,5-Dichlorophenol + Hydrochloric acid. Non-enzymatic.
* 1,3,4,6-Tetrachloro-1,4-cyclohexadiene => 1,2,4-Trichlorobenzene. Reaction R05483: 1,2,4-Trichlorobenzene + Hydrochloric acid <=> 1,3,4,6-Tetrachloro-1,4-cyclohexadiene. Non-enzymatic.
* 1,2,4-Trichlorobenzene => 3,4,6-Trichloro-cis-1,2-dihydroxycyclohexa-3,5-diene. Reaction R06831: 1,2,4-Trichlorobenzene + NADH + H+ + Oxygen <=> 3,4,6-Trichloro-cis-1,2-dihydroxycyclohexa-3,5-diene + NAD+ [EC 1.14.12.26]. Catalysed by benzene/toluene/chlorobenzene dioxygenase subunit alpha (todC1, bedC1, K03268); benzene/toluene/chlorobenzene dioxygenase subunit beta (todC2, bedC2, K16268); benzene/toluene/chlorobenzene dioxygenase ferredoxin component (todB, tcbAc, K18089); benzene/toluene/chlorobenzene dioxygenase ferredoxin reductase component (todA, tcbAd, K18090).
* 3,4,6-Trichloro-cis-1,2-dihydroxycyclohexa-3,5-diene => 3,4,6-Trichlorocatechol. Reaction R06832: 3,4,6-Trichloro-cis-1,2-dihydroxycyclohexa-3,5-diene + NAD+ <=> 3,4,6-Trichlorocatechol + NADH + H+ [EC 1.3.1.119]. Catalysed by cis-1,2-dihydrobenzene-1,2-diol/chlorobenzene dihydrodiol dehydrogenase (todD, tcbB, K16269).
* 3,4,6-Trichlorocatechol => 2,3,5-Trichloro-cis,cis-muconate. Reaction R06833: 3,4,6-Trichlorocatechol + Oxygen <=> 2,3,5-Trichloro-cis,cis-muconate [EC 1.13.11.-]. Catalysed by chlorocatechol 1,2-dioxygenase (tcbC, tfdC, K15253).
* 2,3,5-Trichloro-cis,cis-muconate => 2,5-Dichloro-carboxymethylenebut-2-en-4-olide. Reaction R06834: 2,3,5-Trichloro-cis,cis-muconate <=> 2,5-Dichloro-carboxymethylenebut-2-en-4-olide + Hydrochloric acid [EC 5.5.1.7]. Catalysed by chloromuconate cycloisomerase (K01860).
* 2,5-Dichloro-carboxymethylenebut-2-en-4-olide => 2,5-Dichloro-4-oxohex-2-enedioate. Reaction R06835: 2,5-Dichloro-carboxymethylenebut-2-en-4-olide + H2O <=> 2,5-Dichloro-4-oxohex-2-enedioate [EC 3.1.1.45]. Catalysed by carboxymethylenebutenolidase (clcD, K01061). Genes: human CMBL; budding yeast YDL086W; Arabidopsis AT2G32520; E. coli ysgA.
* 2,5-Dichloro-4-oxohex-2-enedioate => 2-Chloro-3-oxoadipate. Reaction R06848: 2,5-Dichloro-4-oxohex-2-enedioate + 2 NADH + 2 H+ <=> 2-Chloro-3-oxoadipate + Hydrochloric acid + 2 NAD+ [EC 1.3.1.32]. Catalysed by maleylacetate reductase (K00217).
* 2-Chloro-3-oxoadipate => Succinate + Chloroacetic acid. Reaction R06855: 2-Chloro-3-oxoadipate <=> Chloroacetic acid + Succinate.
* Chloroacetic acid => Glycolate. Reaction R05287: Chloroacetic acid + H2O <=> Glycolate + Hydrochloric acid [EC 3.8.1.2, 3.8.1.3]. Catalysed by 2-haloacid dehalogenase (K01560); haloacetate dehalogenase (dehH, K01561).
* Reaction R06849: 1,2,4-Trichlorobenzene <=> 1,4-Dichlorobenzene.
* 1,4-Dichlorobenzene => 3,6-Dichloro-cis-1,2-dihydroxycyclohexa-3,5-diene. Reaction R05429: 1,4-Dichlorobenzene + Oxygen + NADH + H+ <=> 3,6-Dichloro-cis-1,2-dihydroxycyclohexa-3,5-diene + NAD+ [EC 1.14.12.26]. Catalysed by benzene/toluene/chlorobenzene dioxygenase subunit alpha (todC1, bedC1, K03268); benzene/toluene/chlorobenzene dioxygenase subunit beta (todC2, bedC2, K16268); benzene/toluene/chlorobenzene dioxygenase ferredoxin component (todB, tcbAc, K18089); benzene/toluene/chlorobenzene dioxygenase ferredoxin reductase component (todA, tcbAd, K18090).
* 3,6-Dichloro-cis-1,2-dihydroxycyclohexa-3,5-diene => 3,6-Dichlorocatechol. Reaction R05397: 3,6-Dichloro-cis-1,2-dihydroxycyclohexa-3,5-diene + NAD+ <=> 3,6-Dichlorocatechol + NADH + H+ [EC 1.3.1.119]. Catalysed by cis-1,2-dihydrobenzene-1,2-diol/chlorobenzene dihydrodiol dehydrogenase (todD, tcbB, K16269).
* 3,6-Dichlorocatechol => 2,5-Dichloro-cis,cis-muconate. Reaction R05409: 3,6-Dichlorocatechol + Oxygen <=> 2,5-Dichloro-cis,cis-muconate [EC 1.13.11.-]. Catalysed by chlorocatechol 1,2-dioxygenase (tcbC, tfdC, K15253).
* 2,5-Dichloro-cis,cis-muconate => trans-2-Chloro-4-carboxymethylenebut-2-en-1,4-olide. Reaction R05392: trans-2-Chloro-4-carboxymethylenebut-2-en-1,4-olide + Hydrochloric acid <=> 2,5-Dichloro-cis,cis-muconate [EC 5.5.1.7]. Catalysed by chloromuconate cycloisomerase (K01860).
* trans-2-Chloro-4-carboxymethylenebut-2-en-1,4-olide => cis-2-Chloro-4-carboxymethylenebut-2-en-1,4-olide. Reaction R04576: cis-2-Chloro-4-carboxymethylenebut-2-en-1,4-olide <=> trans-2-Chloro-4-carboxymethylenebut-2-en-1,4-olide [EC 5.2.1.10]. Enzyme: 2-chloro-4-carboxymethylenebut-2-en-1,4-olide isomerase.
* cis-2-Chloro-4-carboxymethylenebut-2-en-1,4-olide => 2-Chloromaleylacetate. Reaction R05511: cis-2-Chloro-4-carboxymethylenebut-2-en-1,4-olide + H2O <=> 2-Chloromaleylacetate [EC 3.1.1.45]. Catalysed by carboxymethylenebutenolidase (clcD, K01061). Genes: human CMBL; budding yeast YDL086W; Arabidopsis AT2G32520; E. coli ysgA.
* Reaction R06850: 1,4-Dichlorobenzene <=> Chlorobenzene.
* Chlorobenzene => 3-Chloro-cis-1,2-dihydroxycyclohexa-3,5-diene. Reaction R06856: Chlorobenzene + Oxygen + NADH + H+ <=> 3-Chloro-cis-1,2-dihydroxycyclohexa-3,5-diene + NAD+ [EC 1.14.12.26]. Catalysed by benzene/toluene/chlorobenzene dioxygenase subunit alpha (todC1, bedC1, K03268); benzene/toluene/chlorobenzene dioxygenase subunit beta (todC2, bedC2, K16268); benzene/toluene/chlorobenzene dioxygenase ferredoxin component (todB, tcbAc, K18089); benzene/toluene/chlorobenzene dioxygenase ferredoxin reductase component (todA, tcbAd, K18090).
* 3-Chloro-cis-1,2-dihydroxycyclohexa-3,5-diene => 3-Chlorocatechol. Reaction R06857: 3-Chloro-cis-1,2-dihydroxycyclohexa-3,5-diene + NAD+ <=> 3-Chlorocatechol + NADH + H+ [EC 1.3.1.119]. Catalysed by cis-1,2-dihydrobenzene-1,2-diol/chlorobenzene dihydrodiol dehydrogenase (todD, tcbB, K16269).
* 3-Chlorocatechol => 2-Chloro-cis,cis-muconate. Reaction R06839: 3-Chlorocatechol + Oxygen <=> 2-Chloro-cis,cis-muconate [EC 1.13.11.-]. Catalysed by chlorocatechol 1,2-dioxygenase (tcbC, tfdC, K15253).
* 2-Chloro-cis,cis-muconate => trans-4-Carboxymethylenebut-2-en-4-olide. Reaction R06840: 2-Chloro-cis,cis-muconate <=> trans-4-Carboxymethylenebut-2-en-4-olide + Hydrochloric acid [EC 5.5.1.7]. Catalysed by chloromuconate cycloisomerase (K01860).
* trans-4-Carboxymethylenebut-2-en-4-olide => 2-Maleylacetate. Reaction R06838: trans-4-Carboxymethylenebut-2-en-4-olide + H2O <=> 2-Maleylacetate [EC 3.1.1.45]. Catalysed by carboxymethylenebutenolidase (clcD, K01061). Genes: human CMBL; budding yeast YDL086W; Arabidopsis AT2G32520; E. coli ysgA.
* 3-Chlorocatechol => 3-Chloro-2-hydroxymuconic semialdehyde. Reaction R07827: 3-Chlorocatechol + Oxygen <=> 3-Chloro-2-hydroxymuconic semialdehyde [EC 1.13.11.39]. Catalysed by biphenyl-2,3-diol 1,2-dioxygenase (bphC, K00462).
* 2,4,5-Trichlorophenoxyacetic acid => 2,4,5-Trichlorophenol. Reaction R05418: 2,4,5-Trichlorophenoxyacetic acid + Oxygen + NADH + H+ <=> 2,4,5-Trichlorophenol + Glyoxylate + NAD+ + H2O [EC 1.14.13.-]. Catalysed by 2,4,5-trichlorophenoxyacetic acid oxygenase 1 (tftA, K15243); 2,4,5-trichlorophenoxyacetic acid oxygenase 2 (tftB, K15244).
* 2,4,5-Trichlorophenol => 2,5-Dichloro-p-benzoquinone. Reaction R05447: 2,4,5-Trichlorophenol + FADH2 + Oxygen <=> 2,5-Dichloro-p-benzoquinone + FAD + H2O + Cl- [EC 1.14.14.-]. Catalysed by flavin reductase (tftC, tcpX, K15245); chlorophenol-4-monooxygenase (tftD, K15246).
* 2,5-Dichloro-p-benzoquinone => 2,5-Dichlorohydroquinone. Reaction R11092: 2,5-Dichloro-p-benzoquinone + NADH + H+ <=> 2,5-Dichlorohydroquinone + NAD+.
* 2,4-Dichlorophenoxyacetate => 2,4-Dichlorophenol. Reaction R05419: 2,4-Dichlorophenoxyacetate + 2-Oxoglutarate + Oxygen <=> 2,4-Dichlorophenol + Glyoxylate + Succinate + CO2 [EC 1.14.11.-]. Catalysed by 2,4-dichlorophenoxyacetate dioxygenase (tfdA, K06912).
* 2,4-Dichlorophenol => 3,5-Dichlorocatechol. Reaction R03997: 2,4-Dichlorophenol + Oxygen + NADPH + H+ <=> 3,5-Dichlorocatechol + NADP+ + H2O [EC 1.14.13.20]. Catalysed by 2,4-dichlorophenol 6-monooxygenase (tfdB, K10676).
* 3,5-Dichlorocatechol => 2,4-Dichloro-cis,cis-muconate. Reaction R05407: 3,5-Dichlorocatechol + Oxygen <=> 2,4-Dichloro-cis,cis-muconate [EC 1.13.11.-]. Catalysed by chlorocatechol 1,2-dioxygenase (tcbC, tfdC, K15253).
* 2,4-Dichloro-cis,cis-muconate => trans-2-Chloro-4-carboxymethylenebut-2-en-1,4-olide. Reaction R05393: 2,4-Dichloro-cis,cis-muconate <=> trans-2-Chloro-4-carboxymethylenebut-2-en-1,4-olide + Hydrochloric acid [EC 5.5.1.11]. Enzyme: dichloromuconate cycloisomerase.
* 2,6-Dichlorophenol => 2,6-Dichlorohydroquinone. Reaction R05448: 2,6-Dichlorophenol + Oxygen + NADH + H+ <=> 2,6-Dichlorohydroquinone + NAD+ + H2O [EC 1.14.13.-].
* 2,4,6-Trichlorophenol => 2,6-Dichloro-p-benzoquinone. Reaction R05449: 2,4,6-Trichlorophenol + FADH2 + Oxygen <=> 2,6-Dichloro-p-benzoquinone + FAD + H2O + Cl- [EC 1.14.14.173, 1.14.14.-]. Catalysed by flavin reductase (tftC, tcpX, K15245); chlorophenol-4-monooxygenase (tftD, K15246); 3,5,6-trichloropyridin-2-ol/2,4,6-trichlorophenol monooxygenase (tcpA, K24293).
* 2,6-Dichloro-p-benzoquinone => 2,6-Dichlorohydroquinone. Reaction R11091: 2,6-Dichloro-p-benzoquinone + NADH + H+ <=> 2,6-Dichlorohydroquinone + NAD+.
* 2,4-Dichlorophenoxyacetate => 4-Chlorophenoxyacetate. Reaction R05505: 2,4-Dichlorophenoxyacetate + H+ + 2 e- <=> 4-Chlorophenoxyacetate + Cl- [EC 1.97.1.-].
* 4-Chlorophenoxyacetate => 4-Chlorophenol. Reaction R05493: 4-Chlorophenoxyacetate + 2-Oxoglutarate + Oxygen <=> 4-Chlorophenol + Glyoxylate + Succinate + CO2 [EC 1.14.11.-]. Catalysed by 2,4-dichlorophenoxyacetate dioxygenase (tfdA, K06912).
* 4-Chlorophenol => 4-Chlorocatechol. Reaction R05441: 4-Chlorophenol + Oxygen + NADPH + H+ <=> 4-Chlorocatechol + NADP+ + H2O [EC 1.14.13.20]. Catalysed by 2,4-dichlorophenol 6-monooxygenase (tfdB, K10676).
* 4-Chlorocatechol => 3-Chloro-cis,cis-muconate. Reaction R04258: 4-Chlorocatechol + Oxygen <=> 3-Chloro-cis,cis-muconate [EC 1.13.11.1]. Catalysed by catechol 1,2-dioxygenase (catA, K03381).
* 3-Chloro-cis,cis-muconate => 2-Chloro-2,5-dihydro-5-oxofuran-2-acetate. Reaction R04259: 2-Chloro-2,5-dihydro-5-oxofuran-2-acetate <=> 3-Chloro-cis,cis-muconate [EC 5.5.1.7]. Catalysed by chloromuconate cycloisomerase (K01860).
* 2-Chloro-2,5-dihydro-5-oxofuran-2-acetate => cis-4-Carboxymethylenebut-2-en-4-olide. Reaction R04500: 2-Chloro-2,5-dihydro-5-oxofuran-2-acetate <=> cis-4-Carboxymethylenebut-2-en-4-olide + Hydrochloric acid. Non-enzymatic.
* cis-4-Carboxymethylenebut-2-en-4-olide => 2-Maleylacetate. Reaction R03893: cis-4-Carboxymethylenebut-2-en-4-olide + H2O <=> 2-Maleylacetate [EC 3.1.1.45]. Catalysed by carboxymethylenebutenolidase (clcD, K01061). Genes: human CMBL; budding yeast YDL086W; Arabidopsis AT2G32520; E. coli ysgA.
* 3-Chloro-cis,cis-muconate => Protoanemonin. Reaction R05390: 3-Chloro-cis,cis-muconate <=> Protoanemonin + Hydrochloric acid + CO2 [EC 5.5.1.1]. Catalysed by muconate cycloisomerase (catB, K01856).
* Protoanemonin => cis-Acetylacrylate. Reaction R05510: Protoanemonin + H2O <=> cis-Acetylacrylate [EC 3.1.1.45]. Catalysed by carboxymethylenebutenolidase (clcD, K01061). Genes: human CMBL; budding yeast YDL086W; Arabidopsis AT2G32520; E. coli ysgA.
* 4-Chlorocatechol => 5-Chloro-2-hydroxymuconic semialdehyde. Reaction R05406: 4-Chlorocatechol + Oxygen <=> 5-Chloro-2-hydroxymuconic semialdehyde [EC 1.13.11.2]. Catalysed by catechol 2,3-dioxygenase (dmpB, xylE, K00446); catechol 2,3-dioxygenase (catE, K07104).
* 5-Chloro-2-hydroxymuconic semialdehyde => 2-Hydroxymuconate semialdehyde. Reaction R05504: 5-Chloro-2-hydroxymuconic semialdehyde + H+ <=> 2-Hydroxymuconate semialdehyde + Cl- [EC 1.97.1.-].
* beta-1,2,3,4,5,6-Hexachlorocyclohexane => delta-3,4,5,6-Tetrachlorocyclohexene. Reaction R05533: beta-1,2,3,4,5,6-Hexachlorocyclohexane <=> delta-3,4,5,6-Tetrachlorocyclohexene + 2 Cl-.
* delta-3,4,5,6-Tetrachlorocyclohexene => 5,6-Dichloro-1,3-cyclohexadiene. Reaction R05534: delta-3,4,5,6-Tetrachlorocyclohexene <=> 5,6-Dichloro-1,3-cyclohexadiene + 2 Cl-.
* 5,6-Dichloro-1,3-cyclohexadiene => Chlorobenzene. Reaction R05535: 5,6-Dichloro-1,3-cyclohexadiene <=> Chlorobenzene + Cl- + H+.
* 5,6-Dichloro-1,3-cyclohexadiene => Benzene. Reaction R05536: 5,6-Dichloro-1,3-cyclohexadiene <=> Benzene + 2 Cl-.
* beta-1,2,3,4,5,6-Hexachlorocyclohexane => beta-2,3,4,5,6-Pentachlorocyclohexanol. Reaction R07669: beta-1,2,3,4,5,6-Hexachlorocyclohexane + H2O <=> beta-2,3,4,5,6-Pentachlorocyclohexanol + Hydrochloric acid [EC 3.8.1.5]. Catalysed by haloalkane dehalogenase (dhaA, K01563).
* beta-2,3,4,5,6-Pentachlorocyclohexanol => beta-2,3,5,6-Tetrachloro-1,4-cyclohexanediol. Reaction R07670: beta-2,3,4,5,6-Pentachlorocyclohexanol + H2O <=> beta-2,3,5,6-Tetrachloro-1,4-cyclohexanediol + Hydrochloric acid [EC 3.8.1.5]. Catalysed by haloalkane dehalogenase (dhaA, K01563).
* 2,4-Dichloroaniline => 4-Chloroaniline. Reaction R07794: 2,4-Dichloroaniline + 2 H+ <=> 4-Chloroaniline + Hydrochloric acid [EC 1.97.1.-].
* 4-Chloroaniline => 4-Chlorocatechol. Reaction R07793: 4-Chloroaniline + Oxygen + 2 H+ <=> 4-Chlorocatechol + Ammonia [EC 1.14.-.-].
* 1,2,3,4-Tetrachlorobenzene => cis-Chlorobenzene dihydrodiol. Reaction R09130: 1,2,3,4-Tetrachlorobenzene + Oxygen + NADH + H+ <=> cis-Chlorobenzene dihydrodiol + NAD+ [EC 1.14.12.-].
* cis-Chlorobenzene dihydrodiol => Tetrachlorocatechol. Reaction R09132: cis-Chlorobenzene dihydrodiol + NAD+ <=> Tetrachlorocatechol + NADH + H+ [EC 1.3.1.-].
* Tetrachlorocatechol => Tetrachloro-cis,cis-muconate. Reaction R09134: Tetrachlorocatechol + Oxygen <=> Tetrachloro-cis,cis-muconate [EC 1.13.11.1]. Catalysed by catechol 1,2-dioxygenase (catA, K03381).
* Tetrachloro-cis,cis-muconate => 2,3,5-Trichlorodienelactone. Reaction R09135: Tetrachloro-cis,cis-muconate <=> 2,3,5-Trichlorodienelactone + Hydrochloric acid [EC 5.5.1.7]. Catalysed by chloromuconate cycloisomerase (K01860).
* 2,3,5-Trichlorodienelactone => 2,3,5-Trichloromaleylacetate. Reaction R09136: 2,3,5-Trichlorodienelactone + H2O <=> 2,3,5-Trichloromaleylacetate [EC 3.1.1.45]. Catalysed by carboxymethylenebutenolidase (clcD, K01061). Genes: human CMBL; budding yeast YDL086W; Arabidopsis AT2G32520; E. coli ysgA.
* 2,3,5-Trichloromaleylacetate => 2,4-Dichloro-3-oxoadipate. Reaction R09137: 2,3,5-Trichloromaleylacetate + 2 NADH + 2 H+ <=> 2,4-Dichloro-3-oxoadipate + 2 NAD+ + Hydrochloric acid [EC 1.3.1.32]. Catalysed by maleylacetate reductase (K00217).
* Reaction R09139: 2,4-Dichloro-3-oxoadipate <=> CO2.
* 2,3,5-Trichloromaleylacetate => 2,4-Dichloro-3-oxoadipate. Reaction R09138: 2,3,5-Trichloromaleylacetate + 2 NADPH + 2 H+ <=> 2,4-Dichloro-3-oxoadipate + 2 NADP+ + Hydrochloric acid [EC 1.3.1.32]. Catalysed by maleylacetate reductase (K00217).
* cis-Chlorobenzene dihydrodiol => Tetrachlorocatechol. Reaction R09133: cis-Chlorobenzene dihydrodiol + NADP+ <=> Tetrachlorocatechol + NADPH + H+ [EC 1.3.1.-].
* 1,2,3,4-Tetrachlorobenzene => cis-Chlorobenzene dihydrodiol. Reaction R09131: 1,2,3,4-Tetrachlorobenzene + Oxygen + NADPH + H+ <=> cis-Chlorobenzene dihydrodiol + NADP+ [EC 1.14.12.-].

Modules:
* Benzene/toluene degradation, benzene => catechol / toluene => 3-methylcatechol (M00547)
* Benzene degradation, benzene => catechol (M00548)

Related pathways:
* Citrate cycle (TCA cycle) (map00020)
* Benzoate degradation (map00362)
* Glyoxylate and dicarboxylate metabolism (map00630)

Cross-references:
* UMBBD: hch ghch dcz 2,4-d pcp 2,4,5-t tcb

References:
* Xun L et al. Characterization of 2,6-dichloro-p-hydroquinone 1,2-dioxygenase (PcpA) of Sphingomonas chlorophenolica ATCC 39723. Biochem Biophys Res Commun 266:322-5 (1999) doi:10.1006/bbrc.1999.1805
* van der Meer JR et al. Cloning and characterization of plasmid-encoded genes for the degradation of 1,2-dichloro-, 1,4-dichloro-, and 1,2,4-trichlorobenzene of Pseudomonas sp. strain P51. J Bacteriol 173:6-15 (1991) PMID:1987135
* Nagata Y et al. Two different types of dehalogenases, LinA and LinB, involved in gamma-hexachlorocyclohexane degradation in Sphingomonas paucimobilis UT26 are localized in the periplasmic space without molecular processing. J Bacteriol 181:5409-13 (1999) doi:10.1128/JB.181.17.5409-5413.1999
* Nagata Y et al. Complete analysis of genes and enzymes for gamma-hexachlorocyclohexane degradation in Sphingomonas paucimobilis UT26. J Ind Microbiol Biotechnol 23:380-390 (1999) doi:10.1038/sj/jim/2900736
* Dogra C et al. Organization of lin genes and IS6100 among different strains of hexachlorocyclohexane-degrading Sphingomonas paucimobilis: evidence for horizontal gene transfer. J Bacteriol 186:2225-35 (2004) doi:10.1128/JB.186.8.2225-2235.2004
* Nagata Y et al. Reconstruction of mycobacterial dehalogenase Rv2579 by cumulative mutagenesis of haloalkane dehalogenase LinB. Appl Environ Microbiol 69:2349-55 (2003) doi:10.1128/AEM.69.4.2349-2355.2003
* Vedler E et al. The completely sequenced plasmid pEST4011 contains a novel IncP1 backbone and a catabolic transposon harboring tfd genes for 2,4-dichlorophenoxyacetic acid degradation. J Bacteriol 186:7161-74 (2004) doi:10.1128/JB.186.21.7161-7174.2004
* Sommer C and Gorisch H. Enzymology of the degradation of (di)chlorobenzenes by Xanthobacter flavus 14p1. Arch Microbiol 167:384-91 (1997) PMID:9148781
* Laemmli CM et al. TfdD(II), one of the two chloromuconate cycloisomerases of Ralstonia eutropha JMP134 (pJP4), cannot efficiently convert 2-chloro- cis, cis-muconate to trans-dienelactone to allow growth on 3-chlorobenzoate. Arch Microbiol 178:13-25 (2002) doi:10.1007/s00203-002-0417-3
* Wu J et al. A gene linB2 responsible for the conversion of beta-HCH and 2,3,4,5,6-pentachlorocyclohexanol in Sphingomonas sp. BHC-A. Appl Microbiol Biotechnol 73:1097-105 (2007) doi:10.1007/s00253-006-0579-z
* Potrawfke T et al. Degradation of 1,2,3,4-tetrachlorobenzene by pseudomonas chlororaphis RW71 Appl Environ Microbiol 64:3798-806 (1998) PMID:9758802
* Potrawfke T et al. Chlorocatechols substituted at positions 4 and 5 are substrates of the broad-spectrum chlorocatechol 1,2-dioxygenase of Pseudomonas chlororaphis RW71. J Bacteriol 183:997-1011 (2001) doi:10.1128/JB.183.3.997-1011.2001
* PubMed ids linked to this entry: 10464214, 10600501, 11208799, 11423959, 12070765, 12676719, 15060023, 15489427, 16977465, 1987135, 9758802, 9148781
